Type: peptide

Targets:
- KCa2.1 [KCNN1] (channel blocker, antagonist; pIC50 5.2; human; PMID 11527975)
- KCa2.2 [KCNN2] (inhibitor; pIC50 8.4; human; PMID 11527975)
- KCa2.3 [KCNN3] (channel blocker, antagonist; pKd 8.4; human; PMID 11527975)

Ligand: Lei-Dab7